Organism: Podospora anserina (strain S / ATCC MYA-4624 / DSM 980 / FGSC 10383) (Pleurage anserina)

Sub-pathway: protein N(6)-(lipoyl)lysine from octanoyl-[acyl-carrier-protein]
Step 2 of 2: Lipoyl synthase, mitochondrial, gene Pa_1_14620, UniProt B2AT43, EC 2.8.1.8
  [[Fe-S] cluster scaffold protein carrying a second [4Fe-4S](2+) cluster] + N(6)-octanoyl-L-lysyl-[protein] + 2 oxidized [2Fe-2S]-[ferredoxin] + 2 S-adenosyl-L-methionine + 4 H(+) = [[Fe-S] cluster scaffold protein] + N(6)-[(R)-dihydrolipoyl]-L-lysyl-[protein] + 4 Fe(3+) + 2 hydrogen sulfide + 2 5'-deoxyadenosine + 2 L-methionine + 2 reduced [2Fe-2S]-[ferredoxin] [RHEA:16585]
  Cofactors: [4Fe-4S] cluster
  Location: Mitochondrion
  Evidence for the pathway: by sequence model

Pathway: protein lipoylation via endogenous pathway (protein modification) in Podospora anserina (strain S / ATCC MYA-4624 / DSM 980 / FGSC 10383) (Pleurage anserina).
